C-type lectin domain family 4 member E
KEGG ortholog K10059
Symbol: CLEC4E, MINCLE

[Pathways]
C-type lectin receptor signaling pathway (map04625)
Tuberculosis (map05152)

[Functional classification]
KEGG Orthology (KO) > Brite Hierarchies > Protein families: signaling and cellular processes > Pattern recognition receptors
KEGG Orthology (KO) > Brite Hierarchies > Protein families: signaling and cellular processes > Lectins
Pattern recognition receptors > Membrane-bound pattern recognition receptors > C-type lectin receptors
Lectins > C-Type lectins > Asialoglycoprotein and DC receptors

[Genes in model organisms]
Homo sapiens (human): CLEC4E
Mus musculus (house mouse): Clec4e
Rattus norvegicus (rat): Clec4e

[References]
Matsumoto M et al. A novel LPS-inducible C-type lectin is a transcriptional target of NF-IL6 in macrophages. J Immunol 163:5039-48 (1999)
